Pathway: L-arginine biosynthesis
Organism: Lacticaseibacillus casei (strain BL23) (Lactobacillus casei)

Class: Amino-acid biosynthesis

Sub-pathway: carbamoyl phosphate from bicarbonate
Step 1 of 1: Carbamoyl phosphate synthase large chain, gene carB (LCABL_16750), UniProt B3WEF5, EC 6.3.4.16, 6.3.5.5
  hydrogencarbonate + L-glutamine + 2 ATP + H2O = carbamoyl phosphate + L-glutamate + 2 ADP + phosphate + 2 H(+) [RHEA:18633]
  hydrogencarbonate + NH4(+) + 2 ATP = carbamoyl phosphate + 2 ADP + phosphate + 2 H(+) [RHEA:18029]
  Cofactors: Mg(2+), Mn(2+)
  Function: Large subunit of the glutamine-dependent carbamoyl phosphate synthetase (CPSase). CPSase catalyzes the formation of carbamoyl phosphate from the ammonia moiety of glutamine, carbonate, and phosphate donated by ATP, constituting the first step of 2 biosynthetic pathways, one leading to arginine and/or urea and the other to pyrimidine nucleotides. The large subunit (synthetase) binds the substrates ammonia (free or transferred from glutamine from the small subunit), hydrogencarbonate and ATP and carries out an ATP-coupled ligase reaction, activating hydrogencarbonate by forming carboxy phosphate which reacts with ammonia to form carbamoyl phosphate.
  Evidence for the pathway: by sequence model
